Pathway: (R)-mevalonate biosynthesis
Organism: Phycomyces blakesleeanus (strain ATCC 8743b / DSM 1359 / FGSC 10004 / NBRC 33097 / NRRL 1555)

Class: Metabolic intermediate biosynthesis

Sub-pathway: (R)-mevalonate from acetyl-CoA
Step 3 of 3: 3-hydroxy-3-methylglutaryl-coenzyme A reductase, gene hmgA, UniProt Q12649, EC 1.1.1.34
  (R)-mevalonate + 2 NADP(+) + CoA = (3S)-3-hydroxy-3-methylglutaryl-CoA + 2 NADPH + 2 H(+) [RHEA:15989]
  Location: Endoplasmic reticulum membrane; Multi-pass membrane protein
  Function: HMG-CoA reductase; part of the first module of ergosterol biosynthesis pathway that includes the early steps of the pathway, conserved across all eukaryotes, and which results in the formation of mevalonate from acetyl-coenzyme A (acetyl-CoA) (Probable). In this module, the cytosolic acetyl-CoA acetyltransferase catalyzes the formation of acetoacetyl-CoA (By similarity). The hydroxymethylglutaryl-CoA synthase then condenses acetyl-CoA with acetoacetyl-CoA to form HMG-CoA (By similarity). The rate-limiting step of the early module is the reduction to mevalonate by the 3-hydroxy-3-methylglutaryl-coenzyme A (HMG-CoA) reductase hmgA (Probable).
  Evidence for the pathway: curator inference
